Reaction: (3E)-3-enoyl-CoA:NADP+ 4-oxidoreductase
KEGG reaction R12630

[Equation]
(3E)-3-Enoyl-CoA + NADP+ <=> (2E,4Z)-2,4-Dienoyl-CoA + NADPH + H+

[Compounds]
NADPH (C00005, C21H30N7O17P3)
NADP+ (C00006, C21H29N7O17P3)
H+ (C00080, H)
(3E)-3-Enoyl-CoA (C05067, C25H39N7O17P3SR)
(2E,4Z)-2,4-Dienoyl-CoA (C22258, C26H39N7O17P3SR)

[Enzymes]
2,4-dienoyl-CoA reductase [(3E)-enoyl-CoA-producing] (EC 1.3.1.124)

[Cross-references]
RHEA: 61895
